Organism: Homo sapiens

Regulation collected from pathway and interaction resources:
1. HMGA1 (High mobility group protein HMG-I/HMG-Y) induces transcription of [this gene product] [TransmiR; PMID 19169275]

Target: hsa-miR-196a-3p
Identifier: MIMAT0004562